isoprene synthase
EC 4.2.3.27
Class: Lyases > Carbon-oxygen lyases > Acting on phosphates
Systematic name: prenyl-diphosphate diphosphate-lyase (isoprene-forming)
Also called: ISPC; ISPS; dimethylallyl-diphosphate diphosphate-lyase (isoprene-forming)

Reaction:
- prenyl diphosphate = isoprene + diphosphate

Reactions in KEGG:
- Dimethylallyl diphosphate <=> Isoprene + Diphosphate (R08199)

Substrates:
- prenyl diphosphate

Products:
- isoprene; diphosphate

Pathways:
- Terpenoid backbone biosynthesis (map00900)
- Biosynthesis of secondary metabolites (map01110)

Comment:
- Requires Mg2+ or Mn2+ for activity. This enzyme is located in the chloroplast of isoprene-emitting plants, such as poplar and aspen, and may be activitated by light-dependent changes in chloroplast pH and Mg2+ concentration [2,8].

Orthologs:
- isoprene synthase (ispS, K12742)

History:
- EC 4.2.3.27 created 2007

References:
- Silver GM and Fall R. Enzymatic Synthesis of Isoprene from Dimethylallyl Diphosphate in Aspen Leaf Extracts. Plant Physiol 97:1588-1591 (1991) PMID:16668590
- Silver GM and Fall R. Characterization of aspen isoprene synthase, an enzyme responsible for leaf isoprene emission to the atmosphere. J Biol Chem 270:13010-6 (1995) PMID:7768893
- Wildermuth MC and Fall R. Light-Dependent Isoprene Emission (Characterization of a Thylakoid-Bound Isoprene Synthase in Salix discolor Chloroplasts). Plant Physiol 112:171-182 (1996) PMID:12226383
- Schnitzler JP et al. Characterization of an isoprene synthase from leaves of Quercus petraea. Bot Acta 109:216-221 (1996)
- Miller B et al. First isolation of an isoprene synthase gene from poplar and successful expression of the gene in Escherichia coli. Planta 213:483-7 (2001) PMID:11506373
- Sivy TL et al. Isoprene synthase activity parallels fluctuations of isoprene release during growth of Bacillus subtilis. Biochem Biophys Res Commun 294:71-5 (2002) PMID:12054742
- Sasaki K et al. Gene expression and characterization of isoprene synthase from Populus alba. FEBS Lett 579:2514-8 (2005) PMID:15848197
- Schnitzler JP et al. Biochemical properties of isoprene synthase in poplar (Populus x canescens). Planta 222:777-86 (2005) PMID:16052321
